Patellamide A
KEGG compound C15734

[Properties]
* Formula: C35H50N8O6S2
* Exact mass: 742.3295
* Mol weight: 742.9515
* Sequence: Ile Thr Val Cys Ile Ser Val Cys
* Type: Peptide
* Organism: Prochloron didemni (Symbiont of L.patella)

[Cross-references]
* CAS: 81120-73-2
* PubChem: 47205060
* ChEBI: 80063
* KNApSAcK: C00028807
* NIKKAJI: J825.416H
